# FA2H, fatty acid 2-hydroxylase (Homo sapiens)

Lipid-related gene in the LIPID MAPS Proteome Database (LMP004286). Gene ID 79152. UniProt Q7L5A8.

Synonyms: FAAH; FAH1; FAXDC1; SCS7; SPG35
Alternate names: fatty acid 2-hydroxylase; fatty acid alpha-hydroxylase; fatty acid hydroxylase domain containing 1; spastic paraplegia 35 (autosomal recessive)
Map Location: 16q23
EC Number: 1.-.-.-
Summary: This gene encodes a protein that catalyzes the synthesis of 2-hydroxysphingolipids, a subset of sphingolipids that contain 2-hydroxy fatty acids. Sphingolipids play roles in many cellular processes and their structural diversity arises from modification of the hydrophobic ceramide moiety, such as by 2-hydroxylation of the N-acyl chain, and the existence of many different head groups. Mutations in this gene have been associated with leukodystrophy dysmyelinating with spastic paraparesis with or without dystonia.[provided by RefSeq, Mar 2010]
Cofactor: Name=Fe cation; Xref=ChEBI
Disease: Spastic paraplegia 35, autosomal recessive (SPG35) [MIM
Function: Required for alpha-hydroxylation of free fatty acids and the formation of alpha-hydroxylated sphingolipids.
Induction: Up-regulated during keratinocyte differentiation.
Similarity: Belongs to the sterol desaturase family. SCS7 subfamily.
Similarity: Contains 1 cytochrome b5 heme-binding domain.
Subcellular Location: Endoplasmic reticulum membrane ; Multi-pass membrane protein . Microsome membrane ; Multi-pass membrane protein .
Tissue Specificity: Detected in differentiating cultured keratinocytes (at protein level). Detected in epidermis and cultured keratinocytes. Highly expressed in brain and colon. Detected at lower levels in testis, prostate, pancreas and kidney.
GO function: fatty acid alpha-hydroxylase activity (IEA); heme binding (IEA); iron ion binding (IEA)
GO process: cell death (IEA); central nervous system myelin maintenance (IEA); fatty acid biosynthetic process (IEA); lipid modification (IEA); peripheral nervous system myelin maintenance (IEA); regulation of cell proliferation (IEA); regulation of hair cycle (IEA); sebaceous gland cell differentiation (IEA); sphingolipid metabolic process (IEA)
GO component: endoplasmic reticulum (IEA); integral component of membrane (IEA)
Domains: Cytochrome b5, heme-binding site; Cytochrome b5-like heme/steroid binding domain; Fatty_acid_hydroxylase; Inositolphosphorylceramide-B hydroxylase